# Deoxycytidine kinase (gene DCK, UniProt Q3MHR2, BMDBP00863)

Organism: Bos taurus
Type: enzyme
EC: 2.7.1.74, 2.7.1.76, 2.7.1.113
General function: Nucleotide transport and metabolism
Specific function: Required for the phosphorylation of the deoxyribonucleosides deoxycytidine (dC), deoxyguanosine (dG) and deoxyadenosine (dA).

## Reactions
Adenosine triphosphate + Deoxyguanosine <=> ADP + 2'-Deoxyguanosine 5'-monophosphate

## Associated metabolites
Deoxycytidine; dCMP

## Pathways
Purine Metabolism (SMP0087239)